CYB561D2 (cytochrome b-561 domain containing 2)
Signalling relations curated in SPIKE. Organism: Homo sapiens.

Interacts with: UNC119 (IP) [PMID 16169070]; TXNDC11 (IP) [PMID 16713569]